microRNA: hsa-miR-152-3p
Species: Homo sapiens
Database: miRTarBase
Content: experimentally tested microRNA to target interactions; genes are those of the organism named

Repressed targets with strong evidence (29):
- KRAS (KRas proto-oncogene, GTPase): qRT-PCR, Western blot; PMID 23667495
- PTEN (phosphatase and tensin homolog): Flow, Luciferase reporter assay, qRT-PCR, Western blot (site UGCACUG); Luciferase reporter assay, qRT-PCR, Western blotting (site AUUAUAAUGGGCUUUUGCACUGU); PMID 27508033, 32620711, 33653358
- IGF1R (insulin like growth factor 1 receptor): Luciferase reporter assay, Western blot (site AGCUGCUCUUACAGGCACUGA, AGCUGCUCUUACAGGCUGAGA); PMID 22935141
- MAFB (MAF bZIP transcription factor B): Luciferase reporter assay, Microarray, qRT-PCR, Western blot; PMID 23174883
- CCKBR (cholecystokinin B receptor): qRT-PCR, Western blot; PMID 20422307
- PIK3R3 (phosphoinositide-3-kinase regulatory subunit 3): Luciferase reporter assay, qRT-PCR, Western blot; PMID 26820128
- FGFR3 (fibroblast growth factor receptor 3): Luciferase reporter assay, Microarray, qRT-PCR, Western blot; PMID 23174883
- ATG14 (autophagy related 14): Luciferase reporter assay; PMID 25650716
- LIN28B (lin-28 RNA binding posttranscriptional regulator B): Luciferase reporter assay, Western blotting, qRT-PCR; PMID 31609010
- HLA-G (major histocompatibility complex, class I, G): Luciferase reporter assay; ELISA, Luciferase reporter assay, qRT-PCR (site 5'TCCGTCTCTGTCTCAAATTTGTGGTCCACTGAG3', 5'TCCGTCTAAATCTCAAATTTGTGGTCCGGAGAG3'); PMID 17847008, 26627200
- DNMT1 (DNA methyltransferase 1): Luciferase reporter assay (site AGGAAUCCCCAACAUGCACUGA, aggaatccccaacTAAATctga); Luciferase reporter assay, Microarray, qRT-PCR, Western blot (site TGCACTGA, TGCGCGTA); Luciferase reporter assay, qRT-PCR, Western blot, Reporter assay;Western blot;qRT-PCR (site CAGGAAUCCCCAACAUGCACUGA, CAGGAAUCCCCAACAUCAGAUGA); Immunoblot, Immunoprecipitaion, Luciferase reporter assay, qRT-PCR, Western blot (site CAGGAAUCCCCAACAUGCACUGA, .CAGGAAUCCCCAACAUCAGAUGA); qRT-PCR, Luciferase reporter assay, Western blot (site ggaauccccaaCAUGCACUGa); Luciferase reporter assay, Microarray, qRT-PCR, Western blot, Immunoblot, Immunoprecipitaion, Other, Reporter assay;Western blot;qRT-PCR; Luciferase reporter assay, qRT-PCR (site aggaatccccaaCATGCACTGa); PMID 20146264, 20841484, 20578129, 23125218, 23318422, 34006907, 36959680
- DKK1 (dickkopf Wnt signaling pathway inhibitor 1): Immunohistochemistry, Luciferase reporter assay, qRT-PCR, Western blot; PMID 26400224
- TACC3 (transforming acidic coiled-coil containing protein 3): Luciferase reporter assay, Microarray, qRT-PCR, Western blot; PMID 23174883
- NRP1 (neuropilin 1): Luciferase reporter assay, qRT-PCR, Western blot; PMID 26823738
- KLF4 (KLF transcription factor 4): Immunoprecipitaion, qRT-PCR, Western blot, Luciferase reporter assay (site AGACAGUCUGUUAUGCACUGU); PMID 25218589
- XIST (X inactive specific transcript): qRT-PCR/Luciferase reporter assay, Western blot (site GCACTG); PMID 25578780
- CCND1 (cyclin D1): Luciferase reporter assay, Microarray, qRT-PCR, Western blot; PMID 23174883
- PDK4 (pyruvate dehydrogenase kinase 4): ELISA, Flow cytometry, Immunoprecipitaion (IP), Luciferase reporter assay, qRT-PCR, Western blotting (site UGAAUUGUUAGAUGUGCACUGA); PMID 34165388
- TGFA (transforming growth factor alpha): Luciferase reporter assay (site AGUGCA GACAG, CAGUGCA AAGAG); PMID 23460133
- ADAM17 (ADAM metallopeptidase domain 17): ELISA, Luciferase reporter assay/qRT-PCR, Western blot (site 5'-GCACUGA-3'); Luciferase reporter assay, qRT-PCR, Western blot (site UUUAUAUUGAUAACAGCACUGAC); PMID 24813629, 24780186
- CSF1 (colony stimulating factor 1): Immunoblot, Luciferase reporter assay, qRT-PCR; PMID 22909061
- WNT1 (Wnt family member 1): Luciferase reporter assay, qRT-PCR, Western blot (site UGUGUAAAUAAUUUGCACUGA); PMID 24416131
- CASC2 (cancer susceptibility 2): ELISA, Flow cytometry, Immunoprecipitaion (IP), Luciferase reporter assay, qRT-PCR, Western blotting (site CTCCTAGATGACAGTCTTTGCACTGT); PMID 34165388
- IRS1 (insulin receptor substrate 1): Luciferase reporter assay, Western blot (site gcgaaaaaaaaaaaugcacug, gcgaaaaaaaaaaauggugug); PMID 22935141
- ALCAM (activated leukocyte cell adhesion molecule): Luciferase reporter assay, qRT-PCR, Western blot; PMID 28063929
- CD151 (CD151 molecule (Raph blood group)): Luciferase reporter assay, qRT-PCR, Western blot (site UCACUGUGCACUGC, UCACUGUCCUCAGC); PMID 25119599
- CD274 (CD274 molecule): Luciferase reporter assay, qRT-PCR, Western blot; PMID 28427226
- FGF2 (fibroblast growth factor 2): Luciferase reporter assay, Western blot (site UCCCUCUGACUCUAG----UGCACUGA); PMID 25190353
- ITGA5 (integrin subunit alpha 5): Luciferase reporter assay, qRT-PCR, Western blot (site UCUGCCUGCCAGCUGCACUGA); PMID 23238588

Weak evidence from CLASH, PMID 23622248 (4):
- ECHS1 (enoyl-CoA hydratase, short chain 1)
- HS6ST2 (heparan sulfate 6-O-sulfotransferase 2)
- R3HCC1L (R3H domain and coiled-coil containing 1 like)
- SETDB1 (SET domain bifurcated histone lysine methyltransferase 1)

Weak evidence from HITS-CLIP, PMID 19536157 (4):
- DTX4 (deltex E3 ubiquitin ligase 4)
- INKA2 (inka box actin regulator 2)
- OVOL1 (ovo like transcriptional repressor 1)
- YPEL1 (yippee like 1)

Weak evidence from HITS-CLIP, PMID 23313552 (3):
JARID2, KHDC4, VGLL2

Weak evidence from HITS-CLIP, PMID 23824327 (14):
- ABLIM1 (actin binding LIM protein 1)
- AP5B1 (adaptor related protein complex 5 subunit beta 1)
- CHRFAM7A (CHRNA7 (exons 5-10) and FAM7A (exons A-E) fusion)
- COLEC12 (collectin subfamily member 12)
- FOXP1 (forkhead box P1)
- IL23R (interleukin 23 receptor)
- MCMDC2 (minichromosome maintenance domain containing 2)
- PHACTR2 (phosphatase and actin regulator 2)
- PLA2G12A (phospholipase A2 group XIIA)
- PLPP4 (phospholipid phosphatase 4)
- S1PR2 (sphingosine-1-phosphate receptor 2)
- SORD (sorbitol dehydrogenase)
- SOS2 (SOS Ras/Rho guanine nucleotide exchange factor 2)
- WNT2B (Wnt family member 2B)

Weak evidence from HITS-CLIP, PMID 28735896 (1):
APLN

Weak evidence from Microarray, qRT-PCR, PMID 22815788 (9):
- ARK2N (arkadia (RNF111) N-terminal like PKA signaling regulator 2N)
- RMND5A (required for meiotic nuclear division 5 homolog A)
- B4GALT5 (beta-1,4-galactosyltransferase 5)
- KIAA0232 (KIAA0232)
- MOSPD1 (motile sperm domain containing 1)
- MXD1 (MAX dimerization protein 1)
- STRADB (STE20 related adaptor beta)
- EMP1 (epithelial membrane protein 1)
- CLOCK (clock circadian regulator)

Weak evidence from PAR-CLIP, PMID 20371350 (8):
- OBI1 (ORC ubiquitin ligase 1)
- NPTX1 (neuronal pentraxin 1)
- VCF1 (VCP nuclear cofactor family member 1)
- CEBPG (CCAAT enhancer binding protein gamma)
- IGFBP5 (insulin like growth factor binding protein 5)
- SESN3 (sestrin 3)
- OTUD4 (OTU deubiquitinase 4)
- DCUN1D3 (defective in cullin neddylation 1 domain containing 3)

Weak evidence from PAR-CLIP, PMID 21572407 (14):
AGO3, ASB6, BAZ2B, BMP3, CCT6A, CEP55, GLRX5, HSP90AA1, MLEC, NDRG1, RAB12, RAB34, TENT2, VPS37A

Weak evidence from PAR-CLIP, PMID 22012620 (5):
- AKAP17A (A-kinase anchoring protein 17A)
- FZD5 (frizzled class receptor 5)
- MYO3A (myosin IIIA)
- RBM23 (RNA binding motif protein 23)
- TNRC6A (trinucleotide repeat containing adaptor 6A)

Weak evidence from PAR-CLIP, PMID 22100165 (1):
- CDK19 (cyclin dependent kinase 19)

Weak evidence from PAR-CLIP, PMID 22291592 (2):
PDIK1L, SLC12A7

Weak evidence from PAR-CLIP, PMID 23446348 (7):
KPNA4, VPS37B, YWHAB, GAS1, RFT1, UBE2D3, LNPEP

Weak evidence from PAR-CLIP, PMID 23592263 (39):
STX6 STX16 B4GALT7 PATL1 CDKN1B CCNA2 WASL RBM38 HLA-A PPP6R1 HLA-C ARL8B POC1A DICER1 SECISBP2L RCC2 CNOT4 MAP3K9 DDX6 MRPS27 ITGB8 KLF6 ARID3A SLC38A2 RAB14
SH3PXD2A ZFYVE26 SNAPIN ZDHHC6 GPRC5A KIF2C BTBD3 TTLL1 ETV7 SIK1 RPS6KA4 TNRC6B ZIC5 EOGT

Weak evidence from PAR-CLIP, PMID 24398324 (3):
AGO2, STARD13, TXNIP

Weak evidence from PAR-CLIP, PMID 26701625 (11):
PHLDB2, APLP2, CSNK2A1, CDKN1A, FURIN, TRMT9B, HSP90B1, FXR1, RAB1B, RALY, PPARD

Weak evidence from PAR-CLIP, PMID 27292025 (7):
MCFD2 KDM6B ARL6IP1 LDLR NEURL4 PGAP4 HCCS
